Organism: Rattus norvegicus
Source: CORUM
Cell line: brain
Purification: far western blotting
Reference: PMID 15975093

Subunits (4):
- Cplx1 (complexin 1): Complexin-1
- Snap25 (synaptosome associated protein 25): Synaptosomal-associated protein 25
- Stx2 (syntaxin 2): Syntaxin-2 
- Vamp2 (vesicle-associated membrane protein 2): Vesicle-associated membrane protein 2

Complex: SNARE complex (Stx2, Snap25, Vamp2, Cplx1)
SNARE (N-ethylmaleimide-sensitive factor attachment protein receptor) complexes are responsible for membrane fusion in the secretory pathway.
Functions: vesicle fusion; synaptic vesicle transport; synaptic vesicle exocytosis
